MNXR102622: Phenethyl acetate exchange

Reaction: phenethyl acetate (MNXM12629) [side 1] = phenethyl acetate (MNXM12629) [side 2]
Mass and charge balanced. Transport between compartments.
Compounds:
- phenethyl acetate (MNXM12629; chebi:31988), C10H12O2, charge 0, SMILES CC(=O)OCCC1=CC=CC=C1

The same reaction in each source database:
- BiGG EX_pheac_e (Phenethyl acetate exchange): Phenethyl acetate C10H12O2 [model boundary] = Phenethyl acetate C10H12O2 [extracellular]
- BiGG PHEACt (Phenethyl acetate transport extracellular): Phenethyl acetate C10H12O2 [extracellular] = Phenethyl acetate C10H12O2 [cytosol]
- ModelSEED rxn13377 (Phenethyl acetate transport (extracellular); PHEACt; Phenethyl acetate transport): Phenethyl acetate [inside] = Phenethyl acetate [outside]
